# Phenovalin (JAN)
KEGG drug D09831

Properties
  Component: Acetylphenolphthalein, Isovalerylphenolphthalein

Efficacy
  Laxative

Comment
  equivalent mixture of acetylphenolphthalein and isovavalerylphenolphthalein

Cross-references
  PubChem: 124490570
